3,5-diethoxycarbonyl-1,4-dihydrocollidine
Gallus gallus, Comparative Toxicogenomics Database, MeSH C530773

Effects on cell and tissue processes:
- 3,5-diethoxycarbonyl-1,4-dihydrocollidine analog results in increased porphyrin-containing compound biosynthetic process, in Embryo, Nonmammalian, Hepatocytes, Cells, Cultured (PMID 6525176)
- [3,5-diethoxycarbonyl-1,4-dihydrocollidine analog results in increased porphyrin-containing compound biosynthetic process] which results in increased abundance of Uroporphyrins, in Embryo, Nonmammalian, Hepatocytes, Cells, Cultured (PMID 6525176)
- 3,5-diethoxycarbonyl-1,4-dihydrocollidine results in increased porphyrin-containing compound biosynthetic process, in Embryo, Nonmammalian, Hepatocytes, Cells, Cultured (PMID 6525176)
